trans-2-decenoyl-[acyl-carrier-protein] isomerase
Rhea reaction RHEA:23568

Enzyme classification: EC 5.3.3.14, trans-2-decenoyl-[acyl-carrier-protein] isomerase
Equation: (2E)-decenoyl-[ACP] = (3Z)-decenoyl-[ACP]
Left side:
- (2E)-decenoyl-[ACP]: GENERIC:9639; reactive part O-(S-2E-decenoylpantetheine-4'-phosphoryl)-L-serine residue (CHEBI:78467)
Right side:
- (3Z)-decenoyl-[ACP]: GENERIC:9927; reactive part O-(S-(3Z)-decenoylpantetheine-4'-phosphoryl)-L-serine residue (CHEBI:78798)
Reaction SMILES (left to right): *N[C@@H](COP(=O)([O-])OCC(C)(C)[C@@H](O)C(=O)NCCC(=O)NCCSC(=O)/C=C/CCCCCCC)C(*)=O>>*N[C@@H](COP(=O)([O-])OCC(C)(C)[C@@H](O)C(=O)NCCC(=O)NCCSC(=O)C/C=C\CCCCCC)C(*)=O
Status: approved, chemically balanced.
Gene Ontology function: GO:0034017 trans-2-decenoyl-acyl-carrier-protein isomerase activity
Cross-references: EcoCyc 5.3.3.14-RXN; MetaCyc 5.3.3.14-RXN; KEGG R07639

Enzymes curated in Swiss-Prot (193 proteins, 193 organisms):
- Escherichia coli (strain K12): fabA, 3-hydroxydecanoyl-[acyl-carrier-protein] dehydratase (P0A6Q3; physiological direction left-to-right; experimental; PMID:8910376)
- Streptococcus pneumoniae (strain ATCC BAA-255 / R6): fabM, Trans-2-decenoyl-[acyl-carrier-protein] isomerase (Q8DR19; experimental; PMID:12237320)
- Actinobacillus pleuropneumoniae serotype 3 (strain JL03): fabA, 3-hydroxydecanoyl-[acyl-carrier-protein] dehydratase (B0BTG8; by sequence model)
- Actinobacillus pleuropneumoniae serotype 5b (strain L20): fabA, 3-hydroxydecanoyl-[acyl-carrier-protein] dehydratase (A3N3I3; by sequence model)
- Actinobacillus pleuropneumoniae serotype 7 (strain AP76): fabA, 3-hydroxydecanoyl-[acyl-carrier-protein] dehydratase (B3H2V8; by sequence model)
- Actinobacillus succinogenes (strain ATCC 55618 / DSM 22257 / CCUG 43843 / 130Z): fabA, 3-hydroxydecanoyl-[acyl-carrier-protein] dehydratase (A6VPA5; by sequence model)
- Afipia carboxidovorans (strain ATCC 49405 / DSM 1227 / KCTC 32145 / OM5) (Oligotropha carboxidovorans): fabA, 3-hydroxydecanoyl-[acyl-carrier-protein] dehydratase (B6JCR2; by sequence model)
- Agrobacterium fabrum (strain C58 / ATCC 33970) (Agrobacterium tumefaciens (strain C58)): fabA, 3-hydroxydecanoyl-[acyl-carrier-protein] dehydratase (Q7D235; by sequence model)
- Alcanivorax borkumensis (strain ATCC 700651 / DSM 11573 / NCIMB 13689 / SK2): fabA, 3-hydroxydecanoyl-[acyl-carrier-protein] dehydratase (Q0VRB5; by sequence model)
- Aliivibrio fischeri (strain ATCC 700601 / ES114) (Vibrio fischeri): fabA, 3-hydroxydecanoyl-[acyl-carrier-protein] dehydratase (Q5E5A9; by sequence model)
- Aliivibrio fischeri (strain MJ11) (Vibrio fischeri): fabA, 3-hydroxydecanoyl-[acyl-carrier-protein] dehydratase (B5FE24; by sequence model)
- Aliivibrio salmonicida (strain LFI1238) (Vibrio salmonicida (strain LFI1238)): fabA, 3-hydroxydecanoyl-[acyl-carrier-protein] dehydratase (B6ELS3; by sequence model)
- Alkalilimnicola ehrlichii (strain ATCC BAA-1101 / DSM 17681 / MLHE-1): fabA, 3-hydroxydecanoyl-[acyl-carrier-protein] dehydratase (Q0A8W4; by sequence model)
- Azotobacter vinelandii (strain DJ / ATCC BAA-1303): fabA, 3-hydroxydecanoyl-[acyl-carrier-protein] dehydratase (C1DLY7; by sequence model)
- Baumannia cicadellinicola subsp. Homalodisca coagulata: fabA, 3-hydroxydecanoyl-[acyl-carrier-protein] dehydratase (Q1LT61; by sequence model)
- Blochmanniella floridana: fabA, 3-hydroxydecanoyl-[acyl-carrier-protein] dehydratase (Q7U352; by sequence model)
- Blochmanniella pennsylvanica (strain BPEN): fabA, 3-hydroxydecanoyl-[acyl-carrier-protein] dehydratase (Q492P4; by sequence model)
- Bradyrhizobium diazoefficiens (strain JCM 10833 / BCRC 13528 / IAM 13628 / NBRC 14792 / USDA 110): fabA, 3-hydroxydecanoyl-[acyl-carrier-protein] dehydratase (Q89WC3; by sequence model)
- Bradyrhizobium sp. (strain BTAi1 / ATCC BAA-1182): fabA, 3-hydroxydecanoyl-[acyl-carrier-protein] dehydratase (A5E877; by sequence model)
- Bradyrhizobium sp. (strain ORS 278): fabA, 3-hydroxydecanoyl-[acyl-carrier-protein] dehydratase (A4YJF9; by sequence model)
- Brucella abortus (strain 2308): fabA, 3-hydroxydecanoyl-[acyl-carrier-protein] dehydratase (Q2YQQ8; by sequence model)
- Brucella abortus (strain S19): fabA, 3-hydroxydecanoyl-[acyl-carrier-protein] dehydratase (B2S9G5; by sequence model)
- Brucella abortus biovar 1 (strain 9-941): fabA, 3-hydroxydecanoyl-[acyl-carrier-protein] dehydratase (Q57A93; by sequence model)
- Brucella anthropi (strain ATCC 49188 / DSM 6882 / CCUG 24695 / JCM 21032 / LMG 3331 / NBRC 15819 / NCTC 12168 / Alc 37) (Ochrobactrum anthropi): fabA, 3-hydroxydecanoyl-[acyl-carrier-protein] dehydratase (A6WWV7; by sequence model)
- Brucella canis (strain ATCC 23365 / NCTC 10854 / RM-666): fabA, 3-hydroxydecanoyl-[acyl-carrier-protein] dehydratase (A9MA02; by sequence model)
- Brucella melitensis biotype 1 (strain ATCC 23456 / CCUG 17765 / NCTC 10094 / 16M): fabA, 3-hydroxydecanoyl-[acyl-carrier-protein] dehydratase (P64103; by sequence model)
- Brucella melitensis biotype 2 (strain ATCC 23457): fabA, 3-hydroxydecanoyl-[acyl-carrier-protein] dehydratase (C0RG54; by sequence model)
- Brucella ovis (strain ATCC 25840 / 63/290 / NCTC 10512): fabA, 3-hydroxydecanoyl-[acyl-carrier-protein] dehydratase (A5VTB9; by sequence model)
- Brucella suis (strain ATCC 23445 / NCTC 10510): fabA, 3-hydroxydecanoyl-[acyl-carrier-protein] dehydratase (B0CK19; by sequence model)
- Brucella suis biovar 1 (strain 1330): fabA, 3-hydroxydecanoyl-[acyl-carrier-protein] dehydratase (P64104; by sequence model)
- Caulobacter sp. (strain K31): fabA, 3-hydroxydecanoyl-[acyl-carrier-protein] dehydratase (B0T7B6; by sequence model)
- Caulobacter vibrioides (strain ATCC 19089 / CIP 103742 / CB 15) (Caulobacter crescentus): fabA, 3-hydroxydecanoyl-[acyl-carrier-protein] dehydratase (Q9A246; by sequence model)
- Caulobacter vibrioides (strain NA1000 / CB15N) (Caulobacter crescentus): fabA, 3-hydroxydecanoyl-[acyl-carrier-protein] dehydratase (B8GVZ8; by sequence model)
- Cellvibrio japonicus (strain Ueda107) (Pseudomonas fluorescens subsp. cellulosa): fabA, 3-hydroxydecanoyl-[acyl-carrier-protein] dehydratase (B3PK88; by sequence model)
- Chelativorans sp. (strain BNC1): fabA, 3-hydroxydecanoyl-[acyl-carrier-protein] dehydratase (Q11BB9; by sequence model)
- Chromohalobacter israelensis (strain ATCC BAA-138 / DSM 3043 / CIP 106854 / NCIMB 13768 / 1H11) (Chromohalobacter salexigens): fabA, 3-hydroxydecanoyl-[acyl-carrier-protein] dehydratase (Q1R0D9; by sequence model)
- Citrobacter koseri (strain ATCC BAA-895 / CDC 4225-83 / SGSC4696): fabA, 3-hydroxydecanoyl-[acyl-carrier-protein] dehydratase (A8AIC5; by sequence model)
- Colwellia psychrerythraea (strain 34H / ATCC BAA-681) (Vibrio psychroerythus): fabA, 3-hydroxydecanoyl-[acyl-carrier-protein] dehydratase (Q47Z14; by sequence model)
- Cronobacter sakazakii (strain ATCC BAA-894) (Enterobacter sakazakii): fabA, 3-hydroxydecanoyl-[acyl-carrier-protein] dehydratase (A7MEX0; by sequence model)
- Ectopseudomonas mendocina (strain ymp) (Pseudomonas mendocina): fabA, 3-hydroxydecanoyl-[acyl-carrier-protein] dehydratase (A4XV59; by sequence model)
- Edwardsiella ictaluri (strain 93-146): fabA, 3-hydroxydecanoyl-[acyl-carrier-protein] dehydratase (C5BD83; by sequence model)
- Enterobacter sp. (strain 638): fabA, 3-hydroxydecanoyl-[acyl-carrier-protein] dehydratase (A4W8W6; by sequence model)
- Erwinia tasmaniensis (strain DSM 17950 / CFBP 7177 / CIP 109463 / NCPPB 4357 / Et1/99): fabA, 3-hydroxydecanoyl-[acyl-carrier-protein] dehydratase (B2VDE7; by sequence model)
- Escherichia coli (strain 55989 / EAEC): fabA, 3-hydroxydecanoyl-[acyl-carrier-protein] dehydratase (B7LE54; by sequence model)
- Escherichia coli (strain ATCC 8739 / DSM 1576 / NBRC 3972 / NCIMB 8545 / WDCM 00012 / Crooks): fabA, 3-hydroxydecanoyl-[acyl-carrier-protein] dehydratase (B1IVX8; by sequence model)
- Escherichia coli (strain K12 / DH10B): fabA, 3-hydroxydecanoyl-[acyl-carrier-protein] dehydratase (B1X8Q8; by sequence model)
- Escherichia coli (strain K12 / MC4100 / BW2952): fabA, 3-hydroxydecanoyl-[acyl-carrier-protein] dehydratase (C4ZQ80; by sequence model)
- Escherichia coli (strain SE11): fabA, 3-hydroxydecanoyl-[acyl-carrier-protein] dehydratase (B6I928; by sequence model)
- Escherichia coli (strain SMS-3-5 / SECEC): fabA, 3-hydroxydecanoyl-[acyl-carrier-protein] dehydratase (B1LJQ9; by sequence model)
- Escherichia coli (strain UTI89 / UPEC): fabA, 3-hydroxydecanoyl-[acyl-carrier-protein] dehydratase (Q1RDR0; by sequence model)
- Escherichia coli O127:H6 (strain E2348/69 / EPEC): fabA, 3-hydroxydecanoyl-[acyl-carrier-protein] dehydratase (B7UN33; by sequence model)
- Escherichia coli O139:H28 (strain E24377A / ETEC): fabA, 3-hydroxydecanoyl-[acyl-carrier-protein] dehydratase (A7ZK57; by sequence model)
- Escherichia coli O157:H7: fabA, 3-hydroxydecanoyl-[acyl-carrier-protein] dehydratase (P0A6Q4; by sequence model)
- Escherichia coli O157:H7 (strain EC4115 / EHEC): fabA, 3-hydroxydecanoyl-[acyl-carrier-protein] dehydratase (B5YT84; by sequence model)
- Escherichia coli O17:K52:H18 (strain UMN026 / ExPEC): fabA, 3-hydroxydecanoyl-[acyl-carrier-protein] dehydratase (B7N3B6; by sequence model)
- Escherichia coli O45:K1 (strain S88 / ExPEC): fabA, 3-hydroxydecanoyl-[acyl-carrier-protein] dehydratase (B7MHQ6; by sequence model)
- Escherichia coli O6:H1 (strain CFT073 / ATCC 700928 / UPEC): fabA, 3-hydroxydecanoyl-[acyl-carrier-protein] dehydratase (Q8FJ83)
- Escherichia coli O6:K15:H31 (strain 536 / UPEC): fabA, 3-hydroxydecanoyl-[acyl-carrier-protein] dehydratase (Q0TJA7; by sequence model)
- Escherichia coli O7:K1 (strain IAI39 / ExPEC): fabA, 3-hydroxydecanoyl-[acyl-carrier-protein] dehydratase (B7NM20; by sequence model)
- Escherichia coli O8 (strain IAI1): fabA, 3-hydroxydecanoyl-[acyl-carrier-protein] dehydratase (B7M883; by sequence model)
- Escherichia coli O81 (strain ED1a): fabA, 3-hydroxydecanoyl-[acyl-carrier-protein] dehydratase (B7MS65; by sequence model)
- Escherichia coli O9:H4 (strain HS): fabA, 3-hydroxydecanoyl-[acyl-carrier-protein] dehydratase (A7ZYQ6; by sequence model)
- Escherichia fergusonii (strain ATCC 35469 / DSM 13698 / CCUG 18766 / IAM 14443 / JCM 21226 / LMG 7866 / NBRC 102419 / NCTC 12128 / CDC 0568-73): fabA, 3-hydroxydecanoyl-[acyl-carrier-protein] dehydratase (B7LNW4; by sequence model)
- Gillisella ampelina (strain ATCC BAA-846 / DSM 112012 / S4) (Agrobacterium vitis): fabA, 3-hydroxydecanoyl-[acyl-carrier-protein] dehydratase (B9JYL4; by sequence model)
- Glaesserella parasuis serovar 5 (strain SH0165) (Haemophilus parasuis): fabA, 3-hydroxydecanoyl-[acyl-carrier-protein] dehydratase (B8F8M2; by sequence model)
- Haemophilus ducreyi (strain 35000HP / ATCC 700724): fabA, 3-hydroxydecanoyl-[acyl-carrier-protein] dehydratase (Q7U343; by sequence model)
- Haemophilus influenzae (strain 86-028NP): fabA, 3-hydroxydecanoyl-[acyl-carrier-protein] dehydratase (Q4QKK1; by sequence model)
- Haemophilus influenzae (strain ATCC 51907 / DSM 11121 / KW20 / Rd): fabA, 3-hydroxydecanoyl-[acyl-carrier-protein] dehydratase (P45159)
- Haemophilus influenzae (strain PittGG): fabA, 3-hydroxydecanoyl-[acyl-carrier-protein] dehydratase (A5UEY7; by sequence model)
- Hahella chejuensis (strain KCTC 2396): fabA, 3-hydroxydecanoyl-[acyl-carrier-protein] dehydratase (Q2S8H5; by sequence model)
- Halorhodospira halophila (strain DSM 244 / SL1) (Ectothiorhodospira halophila (strain DSM 244 / SL1)): fabA, 3-hydroxydecanoyl-[acyl-carrier-protein] dehydratase (A1WT00; by sequence model)
- Hamiltonella defensa subsp. Acyrthosiphon pisum (strain 5AT): fabA, 3-hydroxydecanoyl-[acyl-carrier-protein] dehydratase (C4K8W9; by sequence model)
- Histophilus somni (strain 129Pt) (Haemophilus somnus): fabA, 3-hydroxydecanoyl-[acyl-carrier-protein] dehydratase (Q0I3F9; by sequence model)
- Hydrogenovibrio crunogenus (strain DSM 25203 / XCL-2) (Thiomicrospira crunogena): fabA, 3-hydroxydecanoyl-[acyl-carrier-protein] dehydratase (Q31E87; by sequence model)
- Hyphomonas neptunium (strain ATCC 15444): fabA, 3-hydroxydecanoyl-[acyl-carrier-protein] dehydratase (Q0BWN5; by sequence model)
- Idiomarina loihiensis (strain ATCC BAA-735 / DSM 15497 / L2-TR): fabA, 3-hydroxydecanoyl-[acyl-carrier-protein] dehydratase (Q5QYY0; by sequence model)
- Klebsiella pneumoniae subsp. pneumoniae (strain ATCC 700721 / MGH 78578): fabA, 3-hydroxydecanoyl-[acyl-carrier-protein] dehydratase (A6T748; by sequence model)
- Klebsiella variicola (strain 342) (Klebsiella pneumoniae): fabA, 3-hydroxydecanoyl-[acyl-carrier-protein] dehydratase (B5XY51; by sequence model)
- Mannheimia succiniciproducens (strain KCTC 0769BP / MBEL55E): fabA, 3-hydroxydecanoyl-[acyl-carrier-protein] dehydratase (Q65TA9; by sequence model)
- Maricaulis maris (strain MCS10) (Caulobacter maris): fabA, 3-hydroxydecanoyl-[acyl-carrier-protein] dehydratase (Q0AK52; by sequence model)
- Marinomonas sp. (strain MWYL1): fabA, 3-hydroxydecanoyl-[acyl-carrier-protein] dehydratase (A6W357; by sequence model)
- Mesorhizobium japonicum (strain LMG 29417 / CECT 9101 / MAFF 303099) (Mesorhizobium loti (strain MAFF 303099)): fabA, 3-hydroxydecanoyl-[acyl-carrier-protein] dehydratase (Q98BH8; by sequence model)
- Methylobacillus flagellatus (strain ATCC 51484 / DSM 6875 / VKM B-1610 / KT): fabA, 3-hydroxydecanoyl-[acyl-carrier-protein] dehydratase (Q1H026; by sequence model)
- Methylococcus capsulatus (strain ATCC 33009 / NCIMB 11132 / Bath): fabA, 3-hydroxydecanoyl-[acyl-carrier-protein] dehydratase (Q603C9; by sequence model)
- Nitrobacter hamburgensis (strain DSM 10229 / NCIMB 13809 / X14): fabA, 3-hydroxydecanoyl-[acyl-carrier-protein] dehydratase (Q1QS54; by sequence model)
- Nitrobacter winogradskyi (strain ATCC 25391 / DSM 10237 / CIP 104748 / NCIMB 11846 / Nb-255): fabA, 3-hydroxydecanoyl-[acyl-carrier-protein] dehydratase (Q3SWN9; by sequence model)
- Nitrosococcus oceani (strain ATCC 19707 / BCRC 17464 / JCM 30415 / NCIMB 11848 / C-107): fabA, 3-hydroxydecanoyl-[acyl-carrier-protein] dehydratase (Q3J9C3; by sequence model)
- Pasteurella multocida (strain Pm70): fabA, 3-hydroxydecanoyl-[acyl-carrier-protein] dehydratase (Q9CNE8)
- Pectobacterium atrosepticum (strain SCRI 1043 / ATCC BAA-672) (Erwinia carotovora subsp. atroseptica): fabA, 3-hydroxydecanoyl-[acyl-carrier-protein] dehydratase (Q6D6D7; by sequence model)
- Pectobacterium carotovorum subsp. carotovorum (strain PC1): fabA, 3-hydroxydecanoyl-[acyl-carrier-protein] dehydratase (C6DKY2; by sequence model)
- Photobacterium profundum (strain SS9): fabA, 3-hydroxydecanoyl-[acyl-carrier-protein] dehydratase (Q6LR96; by sequence model)
- Photorhabdus laumondii subsp. laumondii (strain DSM 15139 / CIP 105565 / TT01) (Photorhabdus luminescens subsp. laumondii): fabA, 3-hydroxydecanoyl-[acyl-carrier-protein] dehydratase (Q7MB46; by sequence model)
- Proteus mirabilis (strain HI4320): fabA, 3-hydroxydecanoyl-[acyl-carrier-protein] dehydratase (B4EVD3; by sequence model)
- Pseudoalteromonas atlantica (strain T6c / ATCC BAA-1087): fabA, 3-hydroxydecanoyl-[acyl-carrier-protein] dehydratase (Q15UB1; by sequence model)
- Pseudoalteromonas translucida (strain TAC 125): fabA, 3-hydroxydecanoyl-[acyl-carrier-protein] dehydratase (Q3IGG9; by sequence model)
- Pseudomonas aeruginosa (strain ATCC 15692 / DSM 22644 / CIP 104116 / JCM 14847 / LMG 12228 / 1C / PRS 101 / PAO1): fabA, 3-hydroxydecanoyl-[acyl-carrier-protein] dehydratase (O33877)
- Pseudomonas aeruginosa (strain LESB58): fabA, 3-hydroxydecanoyl-[acyl-carrier-protein] dehydratase (B7UVB1; by sequence model)
- Pseudomonas aeruginosa (strain UCBPP-PA14): fabA, 3-hydroxydecanoyl-[acyl-carrier-protein] dehydratase (Q02K95; by sequence model)
- Pseudomonas entomophila (strain DSM 28517 / CCUG 61470 / CECT 7985 / L48): fabA, 3-hydroxydecanoyl-[acyl-carrier-protein] dehydratase (Q1I7M6; by sequence model)
- Pseudomonas fluorescens (strain ATCC BAA-477 / NRRL B-23932 / Pf-5): fabA, 3-hydroxydecanoyl-[acyl-carrier-protein] dehydratase (Q4KFX0; by sequence model)
- Pseudomonas fluorescens (strain Pf0-1): fabA, 3-hydroxydecanoyl-[acyl-carrier-protein] dehydratase (Q3K8F5; by sequence model)
- Pseudomonas fluorescens (strain SBW25): fabA, 3-hydroxydecanoyl-[acyl-carrier-protein] dehydratase (C3K743; by sequence model)
- Pseudomonas paraeruginosa (strain DSM 24068 / PA7) (Pseudomonas aeruginosa (strain PA7)): fabA, 3-hydroxydecanoyl-[acyl-carrier-protein] dehydratase (A6V7I3; by sequence model)
- Pseudomonas putida (strain ATCC 47054 / DSM 6125 / CFBP 8728 / NCIMB 11950 / KT2440): fabA, 3-hydroxydecanoyl-[acyl-carrier-protein] dehydratase (Q88FC4; by sequence model)
- Pseudomonas putida (strain ATCC 700007 / DSM 6899 / JCM 31910 / BCRC 17059 / LMG 24140 / F1): fabA, 3-hydroxydecanoyl-[acyl-carrier-protein] dehydratase (A5W140; by sequence model)
- Pseudomonas putida (strain GB-1): fabA, 3-hydroxydecanoyl-[acyl-carrier-protein] dehydratase (B0KNV6; by sequence model)
- Pseudomonas putida (strain W619): fabA, 3-hydroxydecanoyl-[acyl-carrier-protein] dehydratase (B1JAU1; by sequence model)
- Pseudomonas savastanoi pv. phaseolicola (strain 1448A / Race 6) (Pseudomonas syringae pv. phaseolicola (strain 1448A / Race 6)): fabA, 3-hydroxydecanoyl-[acyl-carrier-protein] dehydratase (Q48K61; by sequence model)
- Pseudomonas syringae pv. syringae (strain B728a): fabA, 3-hydroxydecanoyl-[acyl-carrier-protein] dehydratase (Q4ZUV9; by sequence model)
- Pseudomonas syringae pv. tomato (strain ATCC BAA-871 / DC3000): fabA, 3-hydroxydecanoyl-[acyl-carrier-protein] dehydratase (Q883Y6; by sequence model)
- Rhizobium meliloti (strain 1021) (Ensifer meliloti) (Sinorhizobium meliloti): fabA, 3-hydroxydecanoyl-[acyl-carrier-protein] dehydratase (Q92SV8; by sequence model)
- Rhizobium rhizogenes (strain K84 / ATCC BAA-868) (Agrobacterium radiobacter): fabA, 3-hydroxydecanoyl-[acyl-carrier-protein] dehydratase (B9JGS3; by sequence model)
- Rhodopseudomonas palustris (strain ATCC BAA-98 / CGA009): fabA, 3-hydroxydecanoyl-[acyl-carrier-protein] dehydratase (P61450; by sequence model)
- Rhodopseudomonas palustris (strain BisA53): fabA, 3-hydroxydecanoyl-[acyl-carrier-protein] dehydratase (Q07V18; by sequence model)
- Rhodopseudomonas palustris (strain BisB18): fabA, 3-hydroxydecanoyl-[acyl-carrier-protein] dehydratase (Q21CG2; by sequence model)
- Rhodopseudomonas palustris (strain BisB5): fabA, 3-hydroxydecanoyl-[acyl-carrier-protein] dehydratase (Q13EM9; by sequence model)
- Rhodopseudomonas palustris (strain HaA2): fabA, 3-hydroxydecanoyl-[acyl-carrier-protein] dehydratase (Q2J2I6; by sequence model)
- Rhodopseudomonas palustris (strain TIE-1): fabA, 3-hydroxydecanoyl-[acyl-carrier-protein] dehydratase (B3QAA3; by sequence model)
- Saccharophagus degradans (strain 2-40 / ATCC 43961 / DSM 17024): fabA, 3-hydroxydecanoyl-[acyl-carrier-protein] dehydratase (Q21M18; by sequence model)
- Salmonella agona (strain SL483): fabA, 3-hydroxydecanoyl-[acyl-carrier-protein] dehydratase (B5F1V1; by sequence model)
- Salmonella arizonae (strain ATCC BAA-731 / CDC346-86 / RSK2980): fabA, 3-hydroxydecanoyl-[acyl-carrier-protein] dehydratase (A9MHT5; by sequence model)
- Salmonella choleraesuis (strain SC-B67): fabA, 3-hydroxydecanoyl-[acyl-carrier-protein] dehydratase (Q57QT6; by sequence model)
- Salmonella dublin (strain CT_02021853): fabA, 3-hydroxydecanoyl-[acyl-carrier-protein] dehydratase (B5FQZ7; by sequence model)
- Salmonella enteritidis PT4 (strain P125109): fabA, 3-hydroxydecanoyl-[acyl-carrier-protein] dehydratase (B5QZF7; by sequence model)
- Salmonella gallinarum (strain 287/91 / NCTC 13346): fabA, 3-hydroxydecanoyl-[acyl-carrier-protein] dehydratase (B5R6C0; by sequence model)
- Salmonella heidelberg (strain SL476): fabA, 3-hydroxydecanoyl-[acyl-carrier-protein] dehydratase (B4TDZ4; by sequence model)
- Salmonella newport (strain SL254): fabA, 3-hydroxydecanoyl-[acyl-carrier-protein] dehydratase (B4T1Z7; by sequence model)
- Salmonella paratyphi A (strain AKU_12601): fabA, 3-hydroxydecanoyl-[acyl-carrier-protein] dehydratase (B5BBL3; by sequence model)
- Salmonella paratyphi A (strain ATCC 9150 / SARB42): fabA, 3-hydroxydecanoyl-[acyl-carrier-protein] dehydratase (Q5PGD2; by sequence model)
- Salmonella paratyphi B (strain ATCC BAA-1250 / SPB7): fabA, 3-hydroxydecanoyl-[acyl-carrier-protein] dehydratase (A9N6X4; by sequence model)
- Salmonella paratyphi C (strain RKS4594): fabA, 3-hydroxydecanoyl-[acyl-carrier-protein] dehydratase (C0Q8D8; by sequence model)
- Salmonella schwarzengrund (strain CVM19633): fabA, 3-hydroxydecanoyl-[acyl-carrier-protein] dehydratase (B4TSI0; by sequence model)
- Salmonella typhi: fabA, 3-hydroxydecanoyl-[acyl-carrier-protein] dehydratase (P64106; by sequence model)
- Salmonella typhimurium (strain LT2 / SGSC1412 / ATCC 700720): fabA, 3-hydroxydecanoyl-[acyl-carrier-protein] dehydratase (P64105; by sequence model)
- Serratia proteamaculans (strain 568): fabA, 3-hydroxydecanoyl-[acyl-carrier-protein] dehydratase (A8GCL5; by sequence model)
- Shewanella amazonensis (strain ATCC BAA-1098 / SB2B): fabA, 3-hydroxydecanoyl-[acyl-carrier-protein] dehydratase (A1S606; by sequence model)
- Shewanella baltica (strain OS155 / ATCC BAA-1091): fabA, 3-hydroxydecanoyl-[acyl-carrier-protein] dehydratase (A3D5P5; by sequence model)
- Shewanella baltica (strain OS185): fabA, 3-hydroxydecanoyl-[acyl-carrier-protein] dehydratase (A6WPK1; by sequence model)
- Shewanella baltica (strain OS195): fabA, 3-hydroxydecanoyl-[acyl-carrier-protein] dehydratase (A9L586; by sequence model)
- Shewanella baltica (strain OS223): fabA, 3-hydroxydecanoyl-[acyl-carrier-protein] dehydratase (B8E711; by sequence model)
- Shewanella denitrificans (strain OS217 / ATCC BAA-1090 / DSM 15013): fabA, 3-hydroxydecanoyl-[acyl-carrier-protein] dehydratase (Q12LD1; by sequence model)
- Shewanella frigidimarina (strain NCIMB 400): fabA, 3-hydroxydecanoyl-[acyl-carrier-protein] dehydratase (Q07ZR8; by sequence model)
- Shewanella halifaxensis (strain HAW-EB4): fabA, 3-hydroxydecanoyl-[acyl-carrier-protein] dehydratase (B0TIX2; by sequence model)
- Shewanella loihica (strain ATCC BAA-1088 / PV-4): fabA, 3-hydroxydecanoyl-[acyl-carrier-protein] dehydratase (A3QDY5; by sequence model)
- Shewanella oneidensis (strain ATCC 700550 / JCM 31522 / CIP 106686 / LMG 19005 / NCIMB 14063 / MR-1): fabA, 3-hydroxydecanoyl-[acyl-carrier-protein] dehydratase (Q8EFV9; by sequence model)
- Shewanella pealeana (strain ATCC 700345 / ANG-SQ1): fabA, 3-hydroxydecanoyl-[acyl-carrier-protein] dehydratase (A8H3Y6; by sequence model)
- Shewanella piezotolerans (strain WP3 / JCM 13877): fabA, 3-hydroxydecanoyl-[acyl-carrier-protein] dehydratase (B8CPF2; by sequence model)
- Shewanella putrefaciens (strain CN-32 / ATCC BAA-453): fabA, 3-hydroxydecanoyl-[acyl-carrier-protein] dehydratase (A4Y5X9; by sequence model)
- Shewanella sediminis (strain HAW-EB3): fabA, 3-hydroxydecanoyl-[acyl-carrier-protein] dehydratase (A8FW54; by sequence model)
- Shewanella sp. (strain ANA-3): fabA, 3-hydroxydecanoyl-[acyl-carrier-protein] dehydratase (A0KVM1; by sequence model)
- Shewanella sp. (strain MR-4): fabA, 3-hydroxydecanoyl-[acyl-carrier-protein] dehydratase (Q0HJZ4; by sequence model)
- Shewanella sp. (strain MR-7): fabA, 3-hydroxydecanoyl-[acyl-carrier-protein] dehydratase (Q0HW95; by sequence model)
- Shewanella sp. (strain W3-18-1): fabA, 3-hydroxydecanoyl-[acyl-carrier-protein] dehydratase (A1RKL7; by sequence model)
- Shewanella woodyi (strain ATCC 51908 / MS32): fabA, 3-hydroxydecanoyl-[acyl-carrier-protein] dehydratase (B1KDN5; by sequence model)
- Shigella boydii serotype 18 (strain CDC 3083-94 / BS512): fabA, 3-hydroxydecanoyl-[acyl-carrier-protein] dehydratase (B2TTU1; by sequence model)
- Shigella boydii serotype 4 (strain Sb227): fabA, 3-hydroxydecanoyl-[acyl-carrier-protein] dehydratase (Q31YL7; by sequence model)
- Shigella dysenteriae serotype 1 (strain Sd197): fabA, 3-hydroxydecanoyl-[acyl-carrier-protein] dehydratase (Q32HV2; by sequence model)
- Shigella flexneri: fabA, 3-hydroxydecanoyl-[acyl-carrier-protein] dehydratase (P0A6Q5)
- Shigella sonnei (strain Ss046): fabA, 3-hydroxydecanoyl-[acyl-carrier-protein] dehydratase (Q3Z3G7; by sequence model)
- Sinorhizobium fredii (strain NBRC 101917 / NGR234): fabA, 3-hydroxydecanoyl-[acyl-carrier-protein] dehydratase (C3MC75; by sequence model)
- Sinorhizobium medicae (strain WSM419) (Ensifer medicae): fabA, 3-hydroxydecanoyl-[acyl-carrier-protein] dehydratase (A6UF38; by sequence model)
- Sodalis glossinidius (strain morsitans): fabA, 3-hydroxydecanoyl-[acyl-carrier-protein] dehydratase (Q2NU74; by sequence model)
- Stenotrophomonas maltophilia (strain K279a): fabA, 3-hydroxydecanoyl-[acyl-carrier-protein] dehydratase (B2FLR1; by sequence model)
- Stenotrophomonas maltophilia (strain R551-3): fabA, 3-hydroxydecanoyl-[acyl-carrier-protein] dehydratase (B4SIF4; by sequence model)
- Streptococcus mutans serotype c (strain ATCC 700610 / UA159): fabM, Trans-2-decenoyl-[acyl-carrier-protein] isomerase (Q8DSN0)
- Stutzerimonas stutzeri (strain A1501) (Pseudomonas stutzeri): fabA, 3-hydroxydecanoyl-[acyl-carrier-protein] dehydratase (A4VKR6; by sequence model)
- Teredinibacter turnerae (strain ATCC 39867 / T7901): fabA, 3-hydroxydecanoyl-[acyl-carrier-protein] dehydratase (C5BQA1; by sequence model)
- Vibrio campbellii (strain ATCC BAA-1116): fabA, 3-hydroxydecanoyl-[acyl-carrier-protein] dehydratase (A7N0M3; by sequence model)
- Vibrio cholerae serotype O1 (strain ATCC 39315 / El Tor Inaba N16961): fabA, 3-hydroxydecanoyl-[acyl-carrier-protein] dehydratase (Q9KS00)
- Vibrio cholerae serotype O1 (strain ATCC 39541 / Classical Ogawa 395 / O395): fabA, 3-hydroxydecanoyl-[acyl-carrier-protein] dehydratase (A5F850; by sequence model)
- Vibrio cholerae serotype O1 (strain M66-2): fabA, 3-hydroxydecanoyl-[acyl-carrier-protein] dehydratase (C3LMG6; by sequence model)
- Vibrio parahaemolyticus serotype O3:K6 (strain RIMD 2210633): fabA, 3-hydroxydecanoyl-[acyl-carrier-protein] dehydratase (Q87PC5; by sequence model)
- Vibrio vulnificus (strain CMCP6): fabA, 3-hydroxydecanoyl-[acyl-carrier-protein] dehydratase (Q8D9H3; by sequence model)
- Vibrio vulnificus (strain YJ016): fabA, 3-hydroxydecanoyl-[acyl-carrier-protein] dehydratase (Q7M7J5; by sequence model)
- Wigglesworthia glossinidia brevipalpis: fabA, 3-hydroxydecanoyl-[acyl-carrier-protein] dehydratase (Q8D2Q4; by sequence model)
- Xanthomonas campestris pv. campestris (strain 8004): fabA, 3-hydroxydecanoyl-[acyl-carrier-protein] dehydratase (Q4UQI1; by sequence model)
- Xanthomonas campestris pv. campestris (strain ATCC 33913 / DSM 3586 / NCPPB 528 / LMG 568 / P 25): fabA, 3-hydroxydecanoyl-[acyl-carrier-protein] dehydratase (Q8PCW9; by sequence model)
- Xanthomonas campestris pv. campestris (strain B100): fabA, 3-hydroxydecanoyl-[acyl-carrier-protein] dehydratase (B0RVP4; by sequence model)
- Xanthomonas citri pv. citri (strain 306): fabA, 3-hydroxydecanoyl-[acyl-carrier-protein] dehydratase (Q8PGJ2; by sequence model)
- Xanthomonas euvesicatoria pv. vesicatoria (strain 85-10) (Xanthomonas campestris pv. vesicatoria): fabA, 3-hydroxydecanoyl-[acyl-carrier-protein] dehydratase (Q3BP41; by sequence model)
- Xanthomonas oryzae pv. oryzae (strain KACC10331 / KXO85): fabA, 3-hydroxydecanoyl-[acyl-carrier-protein] dehydratase (Q5H4V4; by sequence model)
- Xanthomonas oryzae pv. oryzae (strain MAFF 311018): fabA, 3-hydroxydecanoyl-[acyl-carrier-protein] dehydratase (Q2P7N0; by sequence model)
- Xylella fastidiosa (strain 9a5c): fabA, 3-hydroxydecanoyl-[acyl-carrier-protein] dehydratase (Q9PFT5)
- Xylella fastidiosa (strain M12): fabA, 3-hydroxydecanoyl-[acyl-carrier-protein] dehydratase (B0U452; by sequence model)
- Xylella fastidiosa (strain M23): fabA, 3-hydroxydecanoyl-[acyl-carrier-protein] dehydratase (B2I7H0; by sequence model)
- Xylella fastidiosa (strain Temecula1 / ATCC 700964): fabA, 3-hydroxydecanoyl-[acyl-carrier-protein] dehydratase (Q87B86; by sequence model)
- Yersinia enterocolitica serotype O:8 / biotype 1B (strain NCTC 13174 / 8081): fabA, 3-hydroxydecanoyl-[acyl-carrier-protein] dehydratase (A1JMS5; by sequence model)
- Yersinia pestis: fabA, 3-hydroxydecanoyl-[acyl-carrier-protein] dehydratase (Q8ZG80; by sequence model)
- Yersinia pestis bv. Antiqua (strain Angola): fabA, 3-hydroxydecanoyl-[acyl-carrier-protein] dehydratase (A9R7H1; by sequence model)
- Yersinia pestis bv. Antiqua (strain Antiqua): fabA, 3-hydroxydecanoyl-[acyl-carrier-protein] dehydratase (Q1CA31; by sequence model)
- Yersinia pestis bv. Antiqua (strain Nepal516): fabA, 3-hydroxydecanoyl-[acyl-carrier-protein] dehydratase (Q1CGK4; by sequence model)
- Yersinia pseudotuberculosis serotype I (strain IP32953): fabA, 3-hydroxydecanoyl-[acyl-carrier-protein] dehydratase (Q66CF3; by sequence model)
- Yersinia pseudotuberculosis serotype O:1b (strain IP 31758): fabA, 3-hydroxydecanoyl-[acyl-carrier-protein] dehydratase (A7FJT3; by sequence model)

Literature: PMID:4863740, PMID:12237320, PMID:8910376
